New Insight into the Effects of Metformin on Diabetic Retinopathy, Aging and Cancer: Nonapoptotic Cell Death, Immunosuppression, and Effects beyond the AMPK Pathway
New Insight into the Effects of Metformin on Diabetic Retinopathy, Aging and Cancer: Nonapoptotic Cell Death, Immunosuppression, and Effects beyond the AMPK Pathway. Sheng-Kai Hsu, et al. Int J Mol Sci. 2021 Sep;22(17):9453. PMC8430477, F4

Metformin initiates canonical and noncanonical pyroptosis. Left panel: Canonical pyroptosis: metformin induces GSDMD-mediated pyroptotic cell death via the upregulation of miR-497 and the subsequent inhibition of FELP1. Right panel: Noncanonical pyroptosis: metformin triggers the activation of AMPK, which phosphorylates SIRT-1. This upregulates BAX and promotes the release of cytochrome C from mitochondria, which initiates caspase-3- and GSDME-mediated pyroptotic cell death.

Automatic matches of the figure's words to Homo sapiens gene names (unchecked): PELP1, GSDME, SIRT1, BAX
Automatic matches of the figure's words to Mus musculus gene names (unchecked): Mir497, Pelp1, Gsdme, Sirt1, Bax
